EC 3.4.21.7: plasmin (BRENDA) (part 5 of 6)
Reaction: Preferential cleavage: Lys-/- > Arg-/-; higher selectivity than trypsin. Converts fibrin into soluble products

Chung, M.C.; Tonry, J.H.; Narayanan, A.; Manes, N.P.; Mackie, R.S.; Gutting, B.; Mukherjee, D.V.; Popova, T.G.; Kashanchi, F.; Bailey, C.L.; Popov, S.G. Bacillus anthracis interacts with plasmin(ogen) to evade C3b-dependent innate immunity (2011), PLoS ONE, 6, e18119.
Organisms: Homo sapiens
Function: plasminogen is a major surface-bound protein interacting with pathogen Bacillus anthracis, it efficiently binds to spores of Bacillus anthracis in a lysine- and exosporium-dependent manner with alpha-enolase and elongation factor as specific receptors. Plasminogen-bound spores are capable of exhibiting anti-opsonic properties by cleaving C3b molecules in vitro and in rabbit bronchoalveolar lavage fluid, resulting in a decrease in macrophage phagocytosis. Mechanisms involved in the evasion of innate immunity by Bacillus anthracis through recruitment of plasminogen resulting in the enhancement of anti-complement and anti-opsonization properties of the pathogen, overview
Localisation: cell surface (plasminogen is a major surface-bound protein)

Alves, N.J.; Kline, J.A. Comparative study on the inhibition of plasmin and delta-plasmin viabenzamidine derivatives (2015), Biochem. Biophys. Res. Commun., 457, 358-362.
Organisms: Homo sapiens
Natural substrates and products: Fibrin + H2O -> ?
Substrates and products: D-Val-L-Leu-L-Lys-4-nitroanilide + H2O -> D-Val-L-Leu-L-Lys + 4-nitroaniline
Inhibitors (-): 4-aminobenzamidine (competitive inhibition); 4-aminomethylbenzamidine (competitive inhibition); 4-carboxybenzamidine (competitive inhibition); benzamidine (competitive inhibition); Pentamidine (competitive inhibition)
Ki: 0.0022 mM for Pentamidine (full-length plasmin, in phosphate buffered saline, pH 7.4, at 25°C); 0.004 mM for Pentamidine (truncated delta-plasmin, in phosphate buffered saline, pH 7.4, at 25°C); 0.032 mM for benzamidine (full-length plasmin, in phosphate buffered saline, pH 7.4, at 25°C); 0.051 mM for 4-aminobenzamidine (full-length plasmin, in phosphate buffered saline, pH 7.4, at 25°C); 0.061 mM for 4-aminobenzamidine (truncated delta-plasmin, in phosphate buffered saline, pH 7.4, at 25°C); 0.161 mM for benzamidine (truncated delta-plasmin, in phosphate buffered saline, pH 7.4, at 25°C); 0.292 mM for 4-carboxybenzamidine (full-length plasmin, in phosphate buffered saline, pH 7.4, at 25°C); 0.301 mM for 4-carboxybenzamidine (truncated delta-plasmin, in phosphate buffered saline, pH 7.4, at 25°C); 1.074 mM for 4-aminomethylbenzamidine (full-length plasmin, in phosphate buffered saline, pH 7.4, at 25°C); 1.408 mM for 4-aminomethylbenzamidine (truncated delta-plasmin, in phosphate buffered saline, pH 7.4, at 25°C)
KM: 0.269 mM for D-Val-L-Leu-L-Lys-4-nitroanilide (full-length plasmin, in phosphate buffered saline, pH 7.4, at 25°C); 0.325 mM for D-Val-L-Leu-L-Lys-4-nitroanilide (truncated delta-plasmin, in phosphate buffered saline, pH 7.4, at 25°C)
kcat: 12.8 s-1 for D-Val-L-Leu-L-Lys-4-nitroanilide (full-length plasmin, in phosphate buffered saline, pH 7.4, at 25°C); 12.97 s-1 for D-Val-L-Leu-L-Lys-4-nitroanilide (truncated delta-plasmin, in phosphate buffered saline, pH 7.4, at 25°C)
Source tissue: blood plasma
Subunits: x * 91000, plasminogen, SDS-PAGE
Molecular weight: 91000 Da (x * 91000, plasminogen, SDS-PAGE)
Names used: delta-plasmin (a truncated non-glycosylated plasmin variant); plasminogen (pro-enzyme)

Varju, I.; Tenekedjiev, K.; Keresztes, Z.; Pap, A.E.; Szabo, L.; Thelwell, C.; Longstaff, C.; Machovich, R.; Kolev, K. Fractal kinetic behavior of plasmin on the surface of fibrin meshwork (2014), Biochemistry, 53, 6348-6356.
Organisms: Homo sapiens
Natural substrates and products: Fibrin + H2O -> ?

Swedberg, J.E.; Harris, J.M. Natural and engineered plasmin inhibitors: applications and design strategies (2012), ChemBioChem, 13, 336-348.
Organisms: Homo sapiens
Protein: PLG (P00747)
Natural substrates and products: Fibrin + H2O -> ?; MT1-matrix metalloproteinase + H2O -> ?; pro-matrix metalloproteinase-1 + H2O -> matrix metalloproteinase-1 + ?; pro-matrix metalloproteinase-10 + H2O -> matrix metalloproteinase-10 + ?; pro-matrix metalloproteinase-13 + H2O -> matrix metalloproteinase-13 + ?; pro-matrix metalloproteinase-3 + H2O -> matrix metalloproteinase-3 + ?; pro-matrix metalloproteinase-9 + H2O -> matrix metalloproteinase-9 + ?
Substrates and products: Ac-KM(O2)YR + H2O -> ?; Ac-RM(O2)YR + H2O -> ?
Activators (+): urokinase-type plasminogen activator (converts plasminogen bound to a plasminogen receptor into plasmin)
Inhibitors (-): 6-aminohexanoate; Aedes aegypti trypsin inhibitor; alpha-antiplasmin (potent inhibitor); amyloid precursor-like protein 2; Aprotinin; bdellin; bikazin salivary inhibitor; bikunin; chicken liver trypsin inhibitor; CU-2010 (potent inhibitpr); D-Ile-Phe-Lys-CH2Cl; DX-1000; infestin; KD1-L17R; KM(O2)YR-H; Kunitz-type inhibitor 2; Leucaena-type trypsin inhibitor; nexin 2; ONO-3307 (i.e. 4-sulfamoyl phenyl-4-guanidinobenzoate methanesulfonate); plasminostreptin; TdPI tryptase inhibitor; textilinin-1; tissue factor pathway inhibitor-1; tissue factor pathway inhibitor-2; Tranexamic acid
Ki: 0.000000087 mM for DX-1000 (pH and temperature not specified in the publication); 0.00000018 mM for Aprotinin (pH and temperature not specified in the publication); 0.00000032 mM for Leucaena-type trypsin inhibitor (pH and temperature not specified in the publication); 0.00000049 mM for plasminostreptin (pH and temperature not specified in the publication); 0.0000009 mM for KD1-L17R (pH and temperature not specified in the publication); 0.00000104 mM for Kunitz-type inhibitor 2 (pH and temperature not specified in the publication); 0.0000011 mM for infestin (pH and temperature not specified in the publication); 0.00000156 mM for bdellin (pH and temperature not specified in the publication); 0.0000022 mM for CU-2010 (pH and temperature not specified in the publication); 0.0000031 mM for KM(O2)YR-H (pH and temperature not specified in the publication); 0.0000035 mM for textilinin-1 (pH and temperature not specified in the publication); 0.0000038 mM for Aedes aegypti trypsin inhibitor (pH and temperature not specified in the publication); 0.00001 mM for tissue factor pathway inhibitor-2 (pH and temperature not specified in the publication); 0.000026 mM for tissue factor pathway inhibitor-1 (pH and temperature not specified in the publication); 0.000042 mM for nexin 2 (pH and temperature not specified in the publication); 0.000055 mM for TdPI tryptase inhibitor (pH and temperature not specified in the publication); 0.000081 mM for amyloid precursor-like protein 2 (pH and temperature not specified in the publication); 0.0001 mM for bikunin (pH and temperature not specified in the publication); 0.000127 mM for chicken liver trypsin inhibitor (pH and temperature not specified in the publication); 0.00033 mM for ONO-3307 (pH and temperature not specified in the publication); 0.00057 mM for D-Ile-Phe-Lys-CH2Cl (pH and temperature not specified in the publication); 0.002 mM for bikazin salivary inhibitor (pH and temperature not specified in the publication)
Names used: mu-plasminogen

Buhl, K.; Friis, U.; Svenningsen, P.; Gulaveerasingam, A.; Ovesen, P.; Frederiksen-Moller, B.; Jespersen, B.; Bistrup, C.; Jensen, B. Urinary plasmin activates collecting duct ENaC current in preeclampsia (2012), Hypertension, 60, 1346-1351.
Organisms: Homo sapiens
Natural substrates and products: epithelial sodium channel + H2O -> epithelial sodium channel gamma subunit + ?
Function: physiological function (proteolytic activation of ENaC by plasmin contributes to Na+ retention and hypertension in preeclampsia)
Source tissue: urine
Subunits: x * 83000, SDS-PAGE
Molecular weight: 83000 Da (x * 83000, SDS-PAGE)

Farhat, Y.M.; Al-Maliki, A.A.; Easa, A.; OKeefe, R.J.; Schwarz, E.M.; Awad, H.A. TGF-beta1 suppresses plasmin and MMP activity in flexor tendon cells via PAI-1: Implications for scarless flexor tendon repair (2015), J. Cell. Physiol., 230, 318-326.
Organisms: Mus musculus
Natural substrates and products: pro-matrix metalloproteinase-2 + H2O -> matrix metalloproteinase-2 + ?
Inhibitors (-): plasminogen activator inhibitor 1; transforming growth factor-b1 (reduces plasminogen conversion to active plasmin in wild type tendon cells)
Source tissue: flexor tendon; tenocyte

Gohda, K.; Teno, N.; Wanaka, K.; Tsuda, Y. Predicting subsite interactions of plasmin with substrates and inhibitors through computational docking analysis (2012), J. Enzyme Inhib. Med. Chem., 27, 571-577.
Organisms: Homo sapiens
Protein: PLG (P00747)
Activators (+): tissue plasminogen activator; urokinase plasminogen activator1
Inhibitors (-): D-Ile-Phe-Lys; L-Ile-Phe-Lys; PKSI-527; Tra-Tyr(O-Pic)-CONH-(C6H6)-(CH2)4-CH3; Tra-Tyr(O-Pic)-CONH-(C6H6)-CH2-CH3; Tra-Tyr(O-Pic)-CONH-(CH2)2-CH(CH3)-CH3; Tra-Tyr(O-Pic)-CONH-(CH2)7-COOH; Tra-Tyr(O-Pic)-CONH-(CH2)7-NH2; YO-2 (i.e. Tra-Tyr(O-Pic)-CONH-(CH2)7-CH3)
IC50: 0.00053 mM for YO-2 (pH and temperature not specified in the publication); 0.00054 mM for Tra-Tyr(O-Pic)-CONH-(C6H6)-(CH2)4-CH3 (pH and temperature not specified in the publication); 0.0017 mM for Tra-Tyr(O-Pic)-CONH-(C6H6)-CH2-CH3 (pH and temperature not specified in the publication); 0.0019 mM for Tra-Tyr(O-Pic)-CONH-(CH2)2-CH(CH3)-CH3 (pH and temperature not specified in the publication); 0.0038 mM for Tra-Tyr(O-Pic)-CONH-(CH2)7-NH2 (pH and temperature not specified in the publication); 0.0055 mM for Tra-Tyr(O-Pic)-CONH-(CH2)7-COOH (pH and temperature not specified in the publication); 0.02 mM for D-Ile-Phe-Lys (pH and temperature not specified in the publication); 0.33 mM for L-Ile-Phe-Lys (pH and temperature not specified in the publication); 0.63 mM for PKSI-527 (pH and temperature not specified in the publication)
Names used: mu-plasmin (serine protease domain of plasmin)

Foley, J.H.; Peterson, E.A.; Lei, V.; Wan, L.W.; Krisinger, M.J.; Conway, E.M. Interplay between fibrinolysis and complement: plasmin cleavage of iC3b modulates immune responses (2015), J. Thromb. Haemost., 13, 610-618.
Organisms: Homo sapiens
Natural substrates and products: inactive complement component C3b + H2O -> ? (plasmin degrades inactive complement component C3b through cleavage at R945 generating C3dg- and C3c-like species)
Function: physiological function (plasmin cleavage of inactive complement component C3b regulates macrophage interleukin-12 secretion)
Source tissue: blood

Koch, T.K.; Reuter, M.; Barthel, D.; Boehm, S.; van den Elsen, J.; Kraiczy, P.; Zipfel, P.F.; Skerka, C. Staphylococcus aureus proteins Sbi and Efb recruit human plasmin to degrade complement C3 and C3b (2012), PLoS ONE, 7, e47638.
Organisms: Homo sapiens
Natural substrates and products: complement component C3 + H2O -> complement component C3a + ?; complement component C3a + H2O -> ?; complement component C3b + H2O -> ? (the enzyme inactivates the C3b molecule for complement C3b amplification)
Substrates and products: D-Val-L-Leu-L-Lys-4-nitroanilide + H2O -> D-Val-L-Leu-L-Lys + 4-nitroaniline (i.e. S-2251)
Activators (+): Efb protein (plasminogen bound to Efb protein is converted to plasmin); Sbi protein (plasminogen bound to Sbi protein is converted to plasmin); urokinase-type plasminogen activator
Subunits: x * 92000, plasminogen, SDS-PAGE
Molecular weight: 92000 Da (x * 92000, plasminogen, SDS-PAGE)
Names used: plasminogen (pre-enzyme)

Briassouli, P.; Halushka, M.K.; Reed, J.H.; Molad, Y.; Fox-Talbot, K.; Buyon, L.; Guzman, E.; Ludomirsky, A.; Clancy, R.M.; Buyon, J.P. A central role of plasmin in cardiac injury initiated by fetal exposure to maternal anti-Ro autoantibodies (2013), Rheumatology, 52, 1448-1453.
Organisms: Homo sapiens
Expression: up-regulated (plasminogen levels ae significantly higher in Cardiac neonatal lupus compared with non-cardiac neonatal lupus children)
Source tissue: blood plasma; heart
Names used: plasminogen (pro-enzyme)

Brophy, T.M.; Ward, S.E.; McGimsey, T.R.; Schneppenheim, S.; Drakeford, C.; OSullivan, J.M.; Chion, A.; Budde, U.; ODonnell, J.S. Plasmin cleaves von Willebrand factor at K1491-R1492 in the A1-A2 linker region in a shear- and glycan-dependent manner in vitro (2017), Arterioscler. Thromb. Vasc. Biol., 37, 845-855 .
Organisms: Homo sapiens
Natural substrates and products: von Willebrand factor + H2O -> ? (the enzyme cleaves von Willebrand factor at K1491-R149. Globular von Willebrand factor is resistant to plasmin cleavage under static conditions, but is readily cleaved by plasmin under shear)

Yusova, E. Plasmin enzymatic activity in the presence of actin (2015), Biopolym. Cell, 31, 345-350 .
Organisms: Homo sapiens
Natural substrates and products: fibrin + H2O -> soluble fibrin fragments
Substrates and products: D-Val-L-Leu-L-Lys-4-nitroanilide + H2O -> D-Val-L-Leu-L-Lys + 4-nitroaniline (chromogenic substrate S2251)
Inhibitors (-): actin (actin inhibition of the fibrinolytic activity of plasmin is due to its competition with fibrin for the lysine binding sites of the enzyme)
Names used: plasminogen (zymogen of plasmin)

Law, R.H.P.; Wu, G.; Leung, E.W.W.; Hidaka, K.; Quek, A.J.; Caradoc-Davies, T.T.; Jeevarajah, D.; Conroy, P.J.; Kirby, N.M.; Norton, R.S.; Tsuda, Y.; Whisstock, J.C. X-ray crystal structure of plasmin with tranexamic acid-derived active site inhibitors (2017), Blood Adv., 1, 766-771 .
Organisms: Homo sapiens
Activators (+): tissue plasminogen activator; urokinase plasminogen activator
Inhibitors (-): L-lysine; L-methionine and L-alanine show minimal reductions of enzyme activity, even at 125 mM; PSI-112; Tranexamic acid; trans-4-aminomethylcyclohexanecarbonyl-L-(O-picolyl)tyrosine-N-octylamide
IC50: 0.00017 mM for trans-4-aminomethylcyclohexanecarbonyl-L-(O-picolyl)tyrosine-N-octylamide (mutant enzyme K607A, pH and temperature not specified in the publication); 0.00024 mM for trans-4-aminomethylcyclohexanecarbonyl-L-(O-picolyl)tyrosine-N-octylamide (wild type enzyme, pH and temperature not specified in the publication); 0.00037 mM for PSI-112 (mutant enzyme K607A, pH and temperature not specified in the publication); 0.00038 mM for PSI-112 (wild type enzyme, pH and temperature not specified in the publication); 0.0011 mM for trans-4-aminomethylcyclohexanecarbonyl-L-(O-picolyl)tyrosine-N-octylamide (mutant enzyme F587A/K607A, pH and temperature not specified in the publication); 0.00115 mM for trans-4-aminomethylcyclohexanecarbonyl-L-(O-picolyl)tyrosine-N-octylamide (mutant enzyme F587A, pH and temperature not specified in the publication); 0.00148 mM for PSI-112 (mutant enzyme F587A, pH and temperature not specified in the publication); 0.00175 mM for PSI-112 (mutant enzyme F587A/K607A, pH and temperature not specified in the publication); 0.08679 mM for Tranexamic acid (wild type enzyme, pH and temperature not specified in the publication)
Variants: F587A (binding site mutant); F587A/K607A (binding site mutant); K607A (binding site mutant)
Crystal structure: in complex with trans-4-aminomethylcyclohexanecarbonyl-L-tyrosine-n-octylamide, using 10% (w/v) polyethylene glycol 6000, 4% (v/v) 2-methyl-2,4-pentanediol, and 0.1 M MES (pH 5.0) at 20°C
Names used: Plm

Wise, S.G.; Michael, P.L.; Waterhouse, A.; Santos, M.; Filipe, E.; Hung, J.; Kondyurin, A.; Bilek, M.M.; Ng, M.K. Immobilization of bioactive plasmin reduces the thrombogenicity of metal surfaces (2015), Colloids Surf. B Biointerfaces, 136, 944-954 .
Organisms: Homo sapiens
Substrates and products: D-Val-Leu-Lys-4-nitroanilide + H2O -> D-Val-Leu-Lys + 4-nitroaniline
Subunits: x * 90000, SDS-PAGE
Application: medicine (localized immobilization of bioactive plasmin on stainless steel substrates, including stents, may attenuate metallic prosthesis-induced thrombus formation)

Castiblanco-Valencia, M.M.; Fraga, T.R.; Pagotto, A.H.; Serrano, S.M.; Abreu, P.A.; Barbosa, A.S.; Isaac, L. Plasmin cleaves fibrinogen and the human complement proteins C3b and C5 in the presence of Leptospira interrogans proteins A new role of LigA and LigB in invasion and complement immune evasion (2016), Immunobiology, 221, 679-689 .
Organisms: Homo sapiens
Natural substrates and products: complement component C3b + H2O -> ? (cleavage by plasmin produces bands of 46000 Da, 40000 Da, 30000 Da and 17000 Da); complement component C5 + H2O -> ? (cleavage by plasmin produces bands of approximately 41000 Da and 30000-28000 Da); Fibrinogen + H2O -> ? (the fibrinogen alpha-chain is degraded in low-molecular-mass fragments of approximately 63000-60000 Da)
Substrates and products: D-Val-Leu-Lys-4-nitroanilide + H2O -> D-Val-Leu-Lys + 4-nitroaniline
Activators (+): urokinase-type plasminogen activator (plasminogen bound to immunoglobulin-like proteins LigA and LigB is converted to proteolytic active plasmin in the presence of urokinase-type plasminogen activator)
Names used: plasminogen; PLG

Stoeckel, M.; Lidolt, M.; Stressler, T.; Fischer, L.; Wenning, M.; Hinrichs, J. Heat stability of indigenous milk plasmin and proteases from Pseudomonas A challenge in the production of ultra-high temperature milk products (2016), Int. Dairy J., 61, 250-261 .
Organisms: Bos taurus
Natural substrates and products: casein + H2O -> ?
Source tissue: milk
Temperature range: 57-70 °C (heating milk at temperatures around 57°C increases the plasmin activity in the final milk product, due to increased activation of unfolded plasminogen. Thermal inactivation of plasmin starts at 65-70°C); 135-140 °C (the enzyme activity is reduced by less than 99% in ultra-high temperature processing (140°C, 5 s or 135 °C, 2 s). Preheating at 80-95°C for 180 to 30 s lowers the enzyme activity further)
Storage: 20°C, enzyme in raw milk, 10 days, the enzyme keeps a relatively constant level of activity; 37°C, enzyme in milk products, 16 days, enzyme activity is decreased; 4-37°C, isolated plasmin in NaCl solution, enzyme activity is lost
Application: food industry (the enzyme is responsible for spoilage of directly heated ultra-high temperature milk products)

Vijayakumar, S.; Grewell, D.; Annandarajah, C.; Benner, L.; Clark, S. Quality characteristics and plasmin activity of thermosonicated skim milk and cream (2015), J. Dairy Sci., 98, 6678-6691 .
Organisms: Bos taurus
Substrates and products: D-valyl-L-leucyl-L-lysine-4-nitroanilide + H2O -> D-valyl-L-leucyl-L-lysine + 4-nitroaniline
Inhibitors (-): thermosonication at an average power of 115 W for 3 min decreases the total plasmin activity by nearly 94% in fresh skim milk and cream
Source tissue: milk
Thermal stability: 85 °C (heating the enzyme in phosphate buffer medium to 85°C for 5 min can completely inactivate the enzyme)

Al-Horani, R.; Karuturi, R.; White, D.; Desai, U. Plasmin regulation through allosteric, sulfated, small molecules (2015), Molecules, 20, 608-624 .
Organisms: Homo sapiens
Substrates and products: Spectrozyme PL + H2O -> L-norleucyl-L-hexahydrotyrosyl-L-lysine + 4-nitroaniline (i.e. L-norleucyl-L-hexahydrotyrosyl-L-lysine-4-nitroanilide)
Inhibitors (-): (E)-5,5'-(but-2-ene-1,4-diylbis(oxy))bis(2-(3,4-O,O-disulfonato-phenyl)-3,7-O,O-disulfonato-4Hchromen-4-one (about 43% residual activity at 0.4 mM); 3-(8-(4-((2-(3,4-O,O-disulfonato-phenyl)-3,7-O,O-disulfonato-4-oxo-4H-chromen-5-yloxy)methyl)-1H-1,2,3-triazol-1-yl)heptyl)-2-(4-O-sulfonato-phenyl)quinazolin-4(3H)-one (about 1% residual activity at 0.4 mM); 3-(8-(4-((2-(3,4-O,O-disulfonato-phenyl)-3,7-O,O-disulfonato-4-oxo-4H-chromen-5-yloxy)methyl)-1H-1,2,3-triazol-1-yl)octyl)-2-(4-O-sulfonato-phenyl)quinazolin-4(3H)-one (about 2% residual activity at 0.4 mM); 5,5'-(butane-1,4-diylbis(oxy))bis(2-(3,4-O,O-disulfonato-phenyl)-3,7-O,O-disulfonato-4H-chromen-4-one (about 42% residual activity at 0.4 mM); Aprotinin; disodium 2-methoxy-4-[(1E)-3-[4-methyl-2-(sulfonatooxy)phenyl]-3-oxoprop-1-en-1-yl]phenyl sulfate (about 73% residual activity at 0.4 mM); disodium 2-methoxy-6-[(1E)-3-oxo-3-[2-(sulfonatooxy)phenyl]prop-1-en-1-yl]phenyl sulfate (about 40% residual activity at 0.4 mM); disodium 3,5-dimethoxy-2-[(2E)-3-[3-methoxy-4-(sulfonatooxy)phenyl]prop-2-enoyl]phenyl sulfate (about 40% residual activity at 0.4 mM); disodium 3,5-dimethoxy-2-[(2E)-3-[4-methoxy-3-(sulfonatooxy)phenyl]prop-2-enoyl]phenyl sulfate (about 75% residual activity at 0.4 mM); disodium 3-(4-oxo-3-[[1-(4-[4-oxo-2-[3-(sulfonatooxy)phenyl]quinazolin-3(4H)-yl]butyl)-1H-1,2,3-triazol-4-yl]methyl]-3,4-dihydroquinazolin-2-yl)phenyl sulfate (about 40% residual activity at 0.4 mM); disodium 3-(acetyloxy)-5-(4-oxo-3-[4-[4-([4-oxo-2-[3-(sulfonatooxy)phenyl]quinazolin-3(4H)-yl]methyl)-1H-1,2,3-triazol-1-yl]butyl]-3,4-dihydroquinazolin-2-yl)phenyl sulfate (about 84% residual activity at 0.4 mM); disodium 3-[4-oxo-3-[3-[4-([4-oxo-2-[3-(sulfonatooxy)phenyl]quinazolin-3(4H)-yl]methyl)-1H-1,2,3-triazol-1-yl]propyl]quinazolin-2(4H)-yl]phenyl sulfate (about 35% residual activity at 0.4 mM); disodium 4-(4-oxo-3,4-dihydroquinazolin-2-yl)benzene-1,3-diyl disulfate (about 77% residual activity at 0.4 mM); disodium 4-(4-oxo-3-[5-[5-([4-oxo-2-[4-(sulfonatooxy)phenyl]quinazolin-3(4H)-yl]methyl)-1H-1,2,3-triazol-1-yl]pentyl]-3,4-dihydroquinazolin-2-yl)phenyl sulfate (about 25% residual activity at 0.4 mM; about 35% residual activity at 0.4 mM); disodium 4-(4-oxo-3-[[1-(10-[4-oxo-2-[4-(sulfonatooxy)phenyl]quinazolin-3(4H)-yl]decyl)-1H-1,2,3-triazol-4-yl]methyl]-3,4-dihydroquinazolin-2-yl)phenyl sulfate (about 5% residual activity at 0.4 mM); disodium 4-(4-oxo-3-[[1-(12-[4-oxo-2-[4-(sulfonatooxy)phenyl]quinazolin-3(4H)-yl]dodecyl)-1H-1,2,3-triazol-4-yl]methyl]-3,4-dihydroquinazolin-2-yl)phenyl sulfate (about 2% residual activity at 0.4 mM; about 30% residual activity at 0.4 mM; about 40% residual activity at 0.4 mM); disodium 4-(4-oxo-3-[[1-(7-[4-oxo-2-[4-(sulfonatooxy)phenyl]quinazolin-3(4H)-yl]heptyl)-1H-1,2,3-triazol-4-yl]methyl]-3,4-dihydroquinazolin-2-yl)phenyl sulfate (about 30% residual activity at 0.4 mM); disodium 4-[(2E)-3-(2-methoxyphenyl)prop-2-enoyl]benzene-1,3-diyl disulfate (about 39% residual activity at 0.4 mM); disodium 4-[(2E)-3-(3,4-dimethoxyphenyl)prop-2-enoyl]benzene-1,3-diyl disulfate (about 31% residual activity at 0.4 mM); disodium 4-[4-oxo-3-[11-[4-([4-oxo-2-[4-(sulfonatooxy)phenyl]quinazolin-3(4H)-yl]methyl)-1H-1,2,3-triazol-1-yl]undecyl]quinazolin-2(4H)-yl]phenyl sulfate (about 3% residual activity at 0.4 mM); disodium 4-[4-oxo-3-[8-[4-([4-oxo-2-[4-(sulfonatooxy)phenyl]quinazolin-3(4H)-yl]methyl)-1H-1,2,3-triazol-1-yl]octyl]quinazolin-2(4H)-yl]phenyl sulfate (about 7% residual activity at 0.4 mM); disodium 4-[4-oxo-3-[9-[4-([4-oxo-2-[4-(sulfonatooxy)phenyl]quinazolin-3(4H)-yl]methyl)-1H-1,2,3-triazol-1-yl]nonyl]quinazolin-2(4H)-yl]phenyl sulfate (about 7% residual activity at 0.4 mM); disodium 4-[4-oxo-6-(sulfonatooxy)-4H-chromen-2-yl]phenyl sulfate (about 85% residual activity at 0.4 mM); N-oleoyl heparin (noncompetitive inhibition); octasodium [(ethane-1,2-diyl)bis(oxy)[4-oxo-3,7-bis(sulfonatooxy)-4H-1-benzopyran-5,2-diyl]benzene-4,1,2-triyl] tetrasulfate (about 16% residual activity at 0.4 mM; about 18% residual activity at 0.4 mM; about 65% residual activity at 0.4 mM)
Inhibitors (-): octasodium [(propane-1,3-diyl)bis(oxy)[4-oxo-3,7-bis(sulfonatooxy)-4H-1-benzopyran-5,2-diyl]benzene-1,2,4-triyl] tetrasulfate (about 30% residual activity at 0.4 mM); pentasodium (2R)-2-[3,4-bis(sulfonatooxy)phenyl]-3,4-dihydro-2H-1-benzopyran-3,6,7-triyl trisulfate (about 32% residual activity at 0.4 mM); pentasodium 2-[3,4-bis(sulfonatooxy)phenyl]-4-oxo-5-[[1-(10-[4-oxo-2-[4-(sulfonatooxy)phenyl]quinazolin-3(4H)-yl]decyl)-1H-1,2,3-triazol-4-yl]methoxy]-4H-1-benzopyran-3,7-diyl disulfate (about 5% residual activity at 0.4 mM); pentasodium 2-[3-[2,5-bis(sulfonatooxy)phenyl]propanoyl]-5,8-bis(sulfonatooxy)-1,2,3,4-tetrahydroisoquinoline-3-carboxylate (about 73% residual activity at 0.4 mM); pentasodium 2-[3-[2,5-bis(sulfonatooxy)phenyl]propanoyl]-6,7-bis(sulfonatooxy)-1,2,3,4-tetrahydroisoquinoline-3-carboxylate (about 60% residual activity at 0.4 mM); pentasodium 2-[4-[2,5-bis(sulfonatooxy)phenyl]butanoyl]-5,8-bis(sulfonatooxy)-1,2,3,4-tetrahydroisoquinoline-3-carboxylate (about 78% residual activity at 0.4 mM); pentasodium 2-[4-[2,5-bis(sulfonatooxy)phenyl]butanoyl]-6,7-bis(sulfonatooxy)-1,2,3,4-tetrahydroisoquinoline-3-carboxylate (about 80% residual activity at 0.4 mM); pentasodium 2-[[2,5-bis(sulfonatooxy)phenyl]acetyl]-6,7-bis(sulfonatooxy)-1,2,3,4-tetrahydroisoquinoline-3-carboxylate (about 75% residual activity at 0.4 mM); pentasopentasodium 2-[[2,5-bis(sulfonatooxy)phenyl]acetyl]-6,7-bis(sulfonatooxy)-1,2,3,4-tetrahydroisoquinoline-3-carboxylatedium 2-[[2,5-bis(sulfonatooxy)phenyl]acetyl]-6,7-bis(sulfonatooxy)-1,2,3,4-tetrahydroisoquinoline-3-carboxylate (about 70% residual activity at 0.4 mM); sodium 2,6-diformyl-4-(4-oxo-3,4-dihydroquinazolin-2-yl)phenyl sulfate (about 93% residual activity at 0.4 mM); sodium 3-(3-[[1-(4-[2-[3-(acetyloxy)phenyl]-4-oxoquinazolin-3(4H)-yl]butyl)-1H-1,2,3-triazol-4-yl]methyl]-4-oxo-3,4-dihydroquinazolin-2-yl)phenyl sulfate (about 55% residual activity at 0.4 mM); sucrose octasulfate (about 99% residual activity at 0.4 mM); tetrasodium 2-[2,4-bis(sulfonatooxy)phenyl]-5-hydroxy-4-oxo-4H-chromene-3,7-diyl disulfate (about 45% residual activity at 0.4 mM); tetrasodium 2-[2-[6,7-bis(sulfonatooxy)-3,4-dihydroisoquinolin-2(1H)-yl]-2-oxoethyl]-1,4-phenylene disulfate (about 60% residual activity at 0.4 mM); tetrasodium 2-[3,4-bis(sulfonatooxy)phenyl]-4-oxo-4H-chromene-3,7-diyl disulfate (about 99% residual activity at 0.4 mM); tetrasodium 2-[4-[5,6-bis(sulfonatooxy)-3,4-dihydroisoquinolin-2(1H)-yl]-4-oxobutyl]-1,4-phenylene disulfate (about 48% residual activity at 0.4 mM); tetrasodium 4-[5-hydroxy-4-oxo-3,7-bis(sulfonatooxy)-4H-chromen-2-yl]benzene-1,2-diyl disulfate (about 93% residual activity at 0.4 mM); tetrasodium 5-methoxy-2-[3-[[1-(4-[2-[3-methoxy-4-(sulfonatooxy)phenyl]-4-oxoquinazolin-3(4H)-yl]butyl)-1H-1,2,3-triazol-4-yl]methoxy]-4-(sulfonatooxy)phenyl]-4-oxo-4H-1-benzopyran-3,7-diyl disulfate (about 3% residual activity at 0.4 mM; about 7% residual activity at 0.4 mM; about 8% residual activity at 0.4 mM); tetrasodium 5-methoxy-4-oxo-2-[3-[[1-(4-[4-oxo-2-[3-(sulfonatooxy)phenyl]quinazolin-3(4H)-yl]butyl)-1H-1,2,3-triazol-4-yl]methoxy]-4-(sulfonatooxy)phenyl]-4H-1-benzopyran-3,7-diyl disulfate (about 20% residual activity at 0.4 mM); trisodium 2-[(1E)-3-[2,4-bis(sulfonatooxy)phenyl]-3-oxoprop-1-en-1-yl]phenyl sulfate (about 42% residual activity at 0.4 mM); trisodium 4-oxo-2-[3-(sulfonatooxy)phenyl]-4H-chromene-3,7-diyl disulfate (about 82% residual activity at 0.4 mM); trisodium 4-[(1E)-3-[2,4-bis(sulfonatooxy)phenyl]-3-oxoprop-1-en-1-yl]phenyl sulfate (about 58% residual activity at 0.4 mM); trisodium 4-[(1E)-3-[2,5-bis(sulfonatooxy)phenyl]-3-oxoprop-1-en-1-yl]-2-methoxyphenyl sulfate (about 90% residual activity at 0.4 mM); trisodium 4-[(1E)-3-[2,5-bis(sulfonatooxy)phenyl]-3-oxoprop-1-en-1-yl]phenyl sulfate (about 51% residual activity at 0.4 mM); trisodium 5-(4-oxo-3-[4-[4-([4-oxo-2-[3-(sulfonatooxy)phenyl]quinazolin-3(4H)-yl]methyl)-1H-1,2,3-triazol-1-yl]butyl]-3,4-dihydroquinazolin-2-yl)-1,3-phenylene disulfate (about 45% residual activity at 0.4 mM)
IC50: 0.000016 mM for N-oleoyl heparin (at pH 7.4 and 37°C); 0.045 mM for 3-(8-(4-((2-(3,4-O,O-disulfonato-phenyl)-3,7-O,O-disulfonato-4-oxo-4H-chromen-5-yloxy)methyl)-1H-1,2,3-triazol-1-yl)octyl)-2-(4-O-sulfonato-phenyl)quinazolin-4(3H)-one (at pH 7.4 and 37°C); 0.056 mM for 3-(8-(4-((2-(3,4-O,O-disulfonato-phenyl)-3,7-O,O-disulfonato-4-oxo-4H-chromen-5-yloxy)methyl)-1H-1,2,3-triazol-1-yl)heptyl)-2-(4-O-sulfonato-phenyl)quinazolin-4(3H)-one (at pH 7.4 and 37°C); 0.075 mM for (E)-5,5'-(but-2-ene-1,4-diylbis(oxy))bis(2-(3,4-O,O-disulfonato-phenyl)-3,7-O,O-disulfonato-4Hchromen-4-one (at pH 7.4 and 37°C); 0.076 mM for 5,5'-(butane-1,4-diylbis(oxy))bis(2-(3,4-O,O-disulfonato-phenyl)-3,7-O,O-disulfonato-4H-chromen-4-one (at pH 7.4 and 37°C); 0.084 mM for trisodium 5-(4-oxo-3-[4-[4-([4-oxo-2-[3-(sulfonatooxy)phenyl]quinazolin-3(4H)-yl]methyl)-1H-1,2,3-triazol-1-yl]butyl]-3,4-dihydroquinazolin-2-yl)-1,3-phenylene disulfate (at pH 7.4 and 37°C); 0.089 mM for disodium 4-(4-oxo-3-[[1-(12-[4-oxo-2-[4-(sulfonatooxy)phenyl]quinazolin-3(4H)-yl]dodecyl)-1H-1,2,3-triazol-4-yl]methyl]-3,4-dihydroquinazolin-2-yl)phenyl sulfate (at pH 7.4 and 37°C); 0.098 mM for disodium 4-(4-oxo-3-[[1-(10-[4-oxo-2-[4-(sulfonatooxy)phenyl]quinazolin-3(4H)-yl]decyl)-1H-1,2,3-triazol-4-yl]methyl]-3,4-dihydroquinazolin-2-yl)phenyl sulfate (at pH 7.4 and 37°C); 0.111 mM for disodium 4-[4-oxo-3-[11-[4-([4-oxo-2-[4-(sulfonatooxy)phenyl]quinazolin-3(4H)-yl]methyl)-1H-1,2,3-triazol-1-yl]undecyl]quinazolin-2(4H)-yl]phenyl sulfate (at pH 7.4 and 37°C); 0.125 mM for disodium 4-(4-oxo-3-[5-[5-([4-oxo-2-[4-(sulfonatooxy)phenyl]quinazolin-3(4H)-yl]methyl)-1H-1,2,3-triazol-1-yl]pentyl]-3,4-dihydroquinazolin-2-yl)phenyl sulfate (at pH 7.4 and 37°C); 0.128 mM for tetrasodium 5-methoxy-2-[3-[[1-(4-[2-[3-methoxy-4-(sulfonatooxy)phenyl]-4-oxoquinazolin-3(4H)-yl]butyl)-1H-1,2,3-triazol-4-yl]methoxy]-4-(sulfonatooxy)phenyl]-4-oxo-4H-1-benzopyran-3,7-diyl disulfate (at pH 7.4 and 37°C); 0.13 mM for pentasodium 2-[3,4-bis(sulfonatooxy)phenyl]-4-oxo-5-[[1-(10-[4-oxo-2-[4-(sulfonatooxy)phenyl]quinazolin-3(4H)-yl]decyl)-1H-1,2,3-triazol-4-yl]methoxy]-4H-1-benzopyran-3,7-diyl disulfate (at pH 7.4 and 37°C); 0.137 mM for disodium 4-[4-oxo-3-[9-[4-([4-oxo-2-[4-(sulfonatooxy)phenyl]quinazolin-3(4H)-yl]methyl)-1H-1,2,3-triazol-1-yl]nonyl]quinazolin-2(4H)-yl]phenyl sulfate (at pH 7.4 and 37°C); 0.149 mM for tetrasodium 5-methoxy-4-oxo-2-[3-[[1-(4-[4-oxo-2-[3-(sulfonatooxy)phenyl]quinazolin-3(4H)-yl]butyl)-1H-1,2,3-triazol-4-yl]methoxy]-4-(sulfonatooxy)phenyl]-4H-1-benzopyran-3,7-diyl disulfate (at pH 7.4 and 37°C); 0.157 mM for tetrasodium 5-methoxy-2-[3-[[1-(4-[2-[3-methoxy-4-(sulfonatooxy)phenyl]-4-oxoquinazolin-3(4H)-yl]butyl)-1H-1,2,3-triazol-4-yl]methoxy]-4-(sulfonatooxy)phenyl]-4-oxo-4H-1-benzopyran-3,7-diyl disulfate (at pH 7.4 and 37°C); 0.161 mM for disodium 4-(4-oxo-3-[[1-(7-[4-oxo-2-[4-(sulfonatooxy)phenyl]quinazolin-3(4H)-yl]heptyl)-1H-1,2,3-triazol-4-yl]methyl]-3,4-dihydroquinazolin-2-yl)phenyl sulfate (at pH 7.4 and 37°C); 0.183 mM for disodium 4-[4-oxo-3-[8-[4-([4-oxo-2-[4-(sulfonatooxy)phenyl]quinazolin-3(4H)-yl]methyl)-1H-1,2,3-triazol-1-yl]octyl]quinazolin-2(4H)-yl]phenyl sulfate (at pH 7.4 and 37°C); 0.185 mM for octasodium [(ethane-1,2-diyl)bis(oxy)[4-oxo-3,7-bis(sulfonatooxy)-4H-1-benzopyran-5,2-diyl]benzene-4,1,2-triyl] tetrasulfate (at pH 7.4 and 37°C); 0.209 mM for octasodium [(ethane-1,2-diyl)bis(oxy)[4-oxo-3,7-bis(sulfonatooxy)-4H-1-benzopyran-5,2-diyl]benzene-4,1,2-triyl] tetrasulfate (at pH 7.4 and 37°C); 0.22 mM for tetrasodium 5-methoxy-2-[3-[[1-(4-[2-[3-methoxy-4-(sulfonatooxy)phenyl]-4-oxoquinazolin-3(4H)-yl]butyl)-1H-1,2,3-triazol-4-yl]methoxy]-4-(sulfonatooxy)phenyl]-4-oxo-4H-1-benzopyran-3,7-diyl disulfate (at pH 7.4 and 37°C); 0.239 mM for disodium 4-(4-oxo-3-[5-[5-([4-oxo-2-[4-(sulfonatooxy)phenyl]quinazolin-3(4H)-yl]methyl)-1H-1,2,3-triazol-1-yl]pentyl]-3,4-dihydroquinazolin-2-yl)phenyl sulfate (at pH 7.4 and 37°C); 0.277 mM for disodium 4-(4-oxo-3-[[1-(12-[4-oxo-2-[4-(sulfonatooxy)phenyl]quinazolin-3(4H)-yl]dodecyl)-1H-1,2,3-triazol-4-yl]methyl]-3,4-dihydroquinazolin-2-yl)phenyl sulfate (at pH 7.4 and 37°C)
IC50: 0.4 mM for disodium 3-(4-oxo-3-[[1-(4-[4-oxo-2-[3-(sulfonatooxy)phenyl]quinazolin-3(4H)-yl]butyl)-1H-1,2,3-triazol-4-yl]methyl]-3,4-dihydroquinazolin-2-yl)phenyl sulfate (at pH 7.4 and 37°C); 0.4 mM for disodium 3-[4-oxo-3-[3-[4-([4-oxo-2-[3-(sulfonatooxy)phenyl]quinazolin-3(4H)-yl]methyl)-1H-1,2,3-triazol-1-yl]propyl]quinazolin-2(4H)-yl]phenyl sulfate (at pH 7.4 and 37°C); 0.4 mM for octasodium [(propane-1,3-diyl)bis(oxy)[4-oxo-3,7-bis(sulfonatooxy)-4H-1-benzopyran-5,2-diyl]benzene-1,2,4-triyl] tetrasulfate (at pH 7.4 and 37°C); 0.621 mM for disodium 4-(4-oxo-3-[[1-(12-[4-oxo-2-[4-(sulfonatooxy)phenyl]quinazolin-3(4H)-yl]dodecyl)-1H-1,2,3-triazol-4-yl]methyl]-3,4-dihydroquinazolin-2-yl)phenyl sulfate (at pH 7.4 and 37°C); 0.642 mM for sodium 3-(3-[[1-(4-[2-[3-(acetyloxy)phenyl]-4-oxoquinazolin-3(4H)-yl]butyl)-1H-1,2,3-triazol-4-yl]methyl]-4-oxo-3,4-dihydroquinazolin-2-yl)phenyl sulfate (at pH 7.4 and 37°C); 1 mM for disodium 3-(acetyloxy)-5-(4-oxo-3-[4-[4-([4-oxo-2-[3-(sulfonatooxy)phenyl]quinazolin-3(4H)-yl]methyl)-1H-1,2,3-triazol-1-yl]butyl]-3,4-dihydroquinazolin-2-yl)phenyl sulfate (at pH 7.4 and 37°C); 2.83 mM for octasodium [(ethane-1,2-diyl)bis(oxy)[4-oxo-3,7-bis(sulfonatooxy)-4H-1-benzopyran-5,2-diyl]benzene-4,1,2-triyl] tetrasulfate (at pH 7.4 and 37°C)
KM: 0.04-0.07 mM for Spectrozyme PL (at pH 7.4 and 37°C)